Curated chemical-gene interactions, Comparative Toxicogenomics Database
Organism: Cavia porcellus

Effects on cell and tissue processes:
- [Lymphokines co-treated with the compound] results in increased positive regulation of superoxide anion generation, in Macrophages, Peritoneal, Cells, Cultured (PMID 3016093)
- the compound inhibits the reaction [Phenylephrine results in increased vasoconstriction], in Pulmonary Artery (PMID 16621637)

Compound: Nitroprusside (MeSH D009599)
